A glycan

[Properties]
  Mass: 1563.4 (Cer)
  Composition: (Gal)2 (GalNAc)1 (Glc)1 (Neu5Ac)3 (Cer)1

[Pathways]
  Glycosphingolipid biosynthesis - ganglio series (map00604)
  Metabolic pathways (map01100)

[Classification]
  Lipids > SP  Sphingolipids > SP06 Acidic glycosphingolipids > SP0601 Gangliosides

This glycan is GT1b.
KEGG glycan G00116
Also called: (Gal)2 (GalNAc)1 (Glc)1 (Neu5Ac)3 (Cer)1

[Comment]
  Same as: C06140

[Cross-references]
  CCSD
  3601 3688 5211 6933 8157 8208 8273 9322 9327 9853 9908 10499 11307 11790 12390 12842 13656 14053 14383 14419 14455 15896 16081 17694 17994 18556 18654 18659 18893 18908 18937 18954 20308 20350 20465 20725 20814 20993 21365 21457 21714 21807 22054 22210 22214 22659 22724 23624 23843 23865 23886 24344 24824 24829 24966 24985 25136 25264 25287 25359 25533 25538 25577 25591 25763 25815 25917 25928 25944 25951 25962 25990 26008 26279 26591 26624 26672 26928 27252 27257 27330 27391 27479 27645 27676 28327 28527 28948 29008 29152 29572 29608 29966 29996 30112 31773 32407 32562 32589 32677 32690 32700 32725 32750 32899 32906 33192 33238 33248 33344 33686 33860 33901 33947 34101 34664 34672 34701 34759 34818 34865 34904 34927 35164 35259 35325 35331 35336 35342 35353 35371 35384 35392 35403 35416 35423 35471 35480 35491 35498 35504 35527 35532 35540 35563 35571 35579 35584 35590 35622 35663 35939 36000 36132 36150 36173 36394 36579 36807 36841 36871 36875 36893 36901 36934 36971 37005 37032 37085 37102 37229 37253 37280 37319 37347 37481 37621 37647 38107 38120 38330 38385 38628 39367 39393 39423 40330 40738 40814 41107 41132 41876 41890 42038 42050 42145 42668 42985 43355 43429 43500 43614 43623 44050 44077 44182 44186 44195 44200 44202 44206 44274 44804 44817 44843 44859 44887 44902 45139 45148 45246 45247 45248 45354 45477 45484 45727 45773 45854 46041 46206 46254 46272 46532 46536 46768 46834 46868 47014 47397 47404 47433 47575 47670 47702 47963 47969 48178 48200 48214 48412 48426 48487 48543 48574 48616 48932 49460 49475 49482 49488 50113 50127 50159 50182 50194 50218 50267 50800
  GlyTouCan: G40183QN
  LIPIDMAPS: LMSP0601AT00
  JCGGDB: JCGG-STR005131
  GlycoEpitope: EP0067 EP0304 EP0308 EP0325

[References]
  Ii T et al. Structural elucidation of underivatized gangliosides by electrospray-ionization tandem mass spectrometry (ESIMS/MS). Carbohydr Res 273:27-40 (1995) PMID:7553668
